# Ras-related C3 botulinum toxin substrate 1 (RAC1, UniProt P63000)

Organism: Homo sapiens

## Reactions it takes part in
Guanine nucleotide exchange factor VAV3 => Ras-related C3 botulinum toxin substrate 1
Phosphatidylinositol 3-kinase => 1-phosphatidylinositol 4,5-bisphosphate phosphodiesterase gamma-1 + [Pyruvate dehydrogenase [lipoamide]] kinase isozyme 1, mitochondrial + Ras-related C3 botulinum toxin substrate 1
Ras-related C3 botulinum toxin substrate 1 => Dual specificity mitogen-activated protein kinase kinase 4 + Dual specificity mitogen-activated protein kinase kinase 7 + Dual specificity mitogen-activated protein kinase kinase 3 + Dual specificity mitogen-activated protein kinase kinase 6
RalA-binding protein 1 => Cell division control protein 42 homolog with GTP + Ras-related C3 botulinum toxin substrate 1
Ras-related C3 botulinum toxin substrate 1 => PI3K
Ras-related C3 botulinum toxin substrate 1 => NFKB1

## Regulation
RalA-binding protein 1 activates (+) Ras-related C3 botulinum toxin substrate 1
Guanine nucleotide exchange factor VAV3 activates (+) Ras-related C3 botulinum toxin substrate 1
Ras-related C3 botulinum toxin substrate 1 activates (+) NF-κB
PI3K activates (+) Ras-related C3 botulinum toxin substrate 1
Ras-related C3 botulinum toxin substrate 1 activates (+) Serine/threonine-protein kinase PAK 1
Ras-related C3 botulinum toxin substrate 1 activates (+) Cyclin-dependent kinase 5 activator 1
Ras-related C3 botulinum toxin substrate 1 activates (+) Cell cycle kinase complex CDK5
Ras-related C3 botulinum toxin substrate 1 activates (+) Arfaptin-2
Ras-related C3 botulinum toxin substrate 1 activates (+) Phospholipase D1
Ras-related C3 botulinum toxin substrate 1 activates (+) Wiskott-Aldrich syndrome protein family member 1
Ras-related C3 botulinum toxin substrate 1 activates (+) 70 kDa ribosomal protein S6 kinase
Ras-related C3 botulinum toxin substrate 1 activates (+) Mitogen-activated protein kinase kinase kinase 1 with phosphate
Proto-oncogene vav with Phosphate activates (+) Ras-related C3 botulinum toxin substrate 1
Ras-related C3 botulinum toxin substrate 1 activates (+) Mitogen-activated protein kinase kinase kinase 1 without Magnesium
Ras-related C3 botulinum toxin substrate 1 activates (+) Mitogen-activated protein kinase kinase kinase 9
GTPase HRas activates (+) Ras-related C3 botulinum toxin substrate 1
Ras-related C3 botulinum toxin substrate 1 activates (+) Cell division control protein 42 homolog
Cell division control protein 42 homolog activates (+) Ras-related C3 botulinum toxin substrate 1

## Function
Isoform B has an accelerated GEF-independent GDP/GTP exchange and an impaired GTP hydrolysis, which is restored partially by GTPase-activating proteins. It is able to bind to the GTPase-binding domain of PAK but not full-length PAK in a GTP- dependent manner, suggesting that the insertion does not completely abolish effector interaction